naltrindole
Mus musculus, Comparative Toxicogenomics Database, MeSH C055382

Interactions in context:
- [naltrindole binds to and results in decreased activity of OPRD1 protein] which results in increased susceptibility to Nicotine (PMID 15778877)
- naltrindole inhibits the reaction [N-Methyl-3,4-methylenedioxyamphetamine results in decreased expression of POMC mRNA] (PMID 19523041)

Effects on cell and tissue processes:
- naltrindole inhibits the reaction [Enkephalin, D-Penicillamine (2,5)- results in decreased blastocyst formation], in Spermatozoa (PMID 32145291)
- naltrindole promotes the reaction [[cyprodime co-treated with norbinaltorphimine] inhibits the reaction [methyl 2-(3-ethyl-9-fluoro-7a-hydroxy-8-methoxy-1,2,3,4,6,7,7a,12,12a,12b-decahydroindolo(2,3-a)quinolizin-2-yl)-3-methoxyacrylate affects smooth muscle contraction]], in Vas Deferens (PMID 24345467)
